# T-box(Thr) regulon

Organism: Staphylococcus epidermidis ATCC 12228
Source: RegPrecise 3
Regulator type: RNA regulatory element
Size: 1 genes in 1 operons
Method: comparative genomics reconstruction; positions are relative to the first gene's start codon

Regulated operons:
Operon thrS
  Element: CGTTGAAACTATTGA... at -312 (score 74.6)
  thrS (SE1357): Threonyl-tRNA synthetase (EC 6.1.1.3)

Biological process: Amino acid metabolism
Effector: Thr-tRNA
Regulator family: RF00230
Regulog: T-box(Thr) - Staphylococcaceae
